LZTFL1 (Homo sapiens): relations recorded in Comparative Toxicogenomics Database
This database curates links between chemicals and genes. Its gene-to-gene pairs are inferred by rule, often only because both genes are linked to the same chemical, so the cited papers may not show a direct effect.

LZTFL1 has its expression controlled by FGF2 [PMID 37664457]; NOG [PMID 27188386]; PIK3CA [PMID 20453058]; TGFB1 [PMID 21768398]; TP53 [PMID 19363521].
LZTFL1 is affected by 17beta-estradiol [PMID 22574217, 31614463, 32622090]; 5-aza-2'-deoxycytidine [PMID 19363521]; Arsenic [PMID 25304211]; Resveratrol [PMID 23557933]; Vincristine [PMID 23649840]; aflatoxin B1 [PMID 30157460]; all-trans-retinoic acid [PMID 33167477]; aristolochic acid A [PMID 33212167]; benzo[a]pyrene [PMID 27901495]; benzo[a]pyrene diol epoxide I [PMID 20018196]; bisphenol A [PMID 25047013, 30816183, 32528016, 33296240]; butanal [PMID 26079696]; cobalt dichloride [PMID 19376846]; copper(II) sulfate [PMID 19549813]; crocidolite asbestos [PMID 17331233]; cyclosporin A [PMID 20106945, 21632981, 25562108, 27989131]; dicrotophos [PMID 28302478]; diuron [PMID 35967413]; dorsomorphin [PMID 27188386]; doxorubicin [PMID 29803840]; geraniol [PMID 27683099]; ivermectin [PMID 32959892]; methyl methanesulfonate [PMID 23649840]; methylmercury chloride [PMID 17961207, 23458150, 28001369]; nitrogen dioxide [PMID 29935799].
LZTFL1 is affected by ozone [PMID 35430440]; p-chloromercuribenzoic acid [PMID 27188386]; pentanal [PMID 26079696]; progesterone [PMID 21768398]; sodium arsenite [PMID 34032870]; sunitinib [PMID 31533062]; tamibarotene [PMID 17229644]; thapsigargin [PMID 22378314]; tunicamycin [PMID 22378314]; valproic acid [PMID 25064622, 25979313, 29154799].